RHEA:82735: isomotiol + UDP-alpha-D-glucose = 3-O-(beta-D-glucopyranosyl)-isomotiol + UDP + H(+)

Participants:
- isomotiol: CHEBI:232471; formula C30H50O, charge 0; SMILES CC(C)[C@H]1CC[C@@H]2[C@]1(C)CC[C@]1(C)C3=C(CC[C@@]21C)[C@@]1(C)CC[C@H](O)C(C)(C)[C@@H]1CC3
- UDP-alpha-D-glucose [UDP-α-D-glucose(2−)]: CHEBI:58885; formula C15H22N2O17P2, charge -2; SMILES O=c1ccn([C@@H]2O[C@H](COP(=O)([O-])OP(=O)([O-])O[C@H]3O[C@H](CO)[C@@H](O)[C@H](O)[C@H]3O)[C@@H](O)[C@H]2O)c(=O)[nH]1
- 3-O-(beta-D-glucopyranosyl)-isomotiol [3-O-(β-D-glucopyranosyl)-isomotiol]: CHEBI:232474; formula C36H60O6, charge 0; SMILES CC(C)[C@H]1CC[C@@H]2[C@]1(C)CC[C@]1(C)C3=C(CC[C@@]21C)[C@@]1(C)CC[C@H](O[C@@H]2O[C@H](CO)[C@@H](O)[C@H](O)[C@H]2O)C(C)(C)[C@@H]1CC3
- UDP [UDP(3−)]: CHEBI:58223; formula C9H11N2O12P2, charge -3; SMILES O=c1ccn([C@@H]2O[C@H](COP(=O)([O-])OP(=O)([O-])[O-])[C@@H](O)[C@H]2O)c(=O)[nH]1
- H(+) [hydron]: CHEBI:15378; formula H, charge 1; SMILES [H+]
Reaction SMILES (left to right): [H][C@@]12CC[C@H](C(C)C)[C@@]1(C)CC[C@]1(C)C3=C(CC[C@@]21C)[C@@]1(C)CC[C@H](O)C(C)(C)[C@]1([H])CC3.O=C1C=CN([C@@H]2O[C@H](COP(=O)([O-])OP(=O)([O-])O[C@H]3O[C@H](CO)[C@@H](O)[C@H](O)[C@H]3O)[C@@H](O)[C@H]2O)C(=O)N1>>[H][C@@]12CC[C@H](C(C)C)[C@@]1(C)CC[C@]1(C)C3=C(CC[C@@]21C)[C@@]1(C)CC[C@H](O[C@@H]2O[C@H](CO)[C@@H](O)[C@H](O)[C@H]2O)C(C)(C)[C@]1([H])CC3.O=C1C=CN([C@@H]2O[C@H](COP(=O)([O-])OP(=O)([O-])[O-])[C@@H](O)[C@H]2O)C(=O)N1.[H+]
Status: approved, chemically balanced.

Enzymes curated in Swiss-Prot (1 proteins, 1 organisms):
- Humicola fuscoatra (Tomato root rot fungus): fsoA, Terpene cyclase-glycosyl transferase fusion protein fsoA (P9WEH1; physiological direction left-to-right; experimental; PMID:38654452)

Literature: PMID:38654452
